L-arginine biosynthesis I (via L-ornithine)

Organism: Arabidopsis thaliana
Source: AraCyc PMN 17

Steps:
1. 2 ATP + L-glutamine + hydrogen carbonate + H2O => L-glutamate + carbamoyl phosphate + 2 ADP + phosphate + 2 H+ (EC 6.3.5.5; CARBPSYN-RXN)
   no enzyme is linked to this step in the database
[L-ornithine biosynthesis I]
2. acetyl-CoA + L-glutamate => N-acetyl-L-glutamate + coenzyme A + H+ (EC 2.3.1.1; N-ACETYLTRANSFER-RXN)
   enzyme: amino-acid N-acetyltransferase, encoded by AT2G37500, AT5G67430, AT1G60000, AT4G37670, AT2G22910, AT2G22905
3. N-acetyl-L-glutamate + ATP <=> N-acetylglutamyl-phosphate + ADP (EC 2.7.2.8; ACETYLGLUTKIN-RXN)
   enzyme: acetylglutamate kinase, encoded by AT3G57560
4. H+ + N-acetylglutamyl-phosphate + NADPH <=> N-acetyl-L-glutamate 5-semialdehyde + NADP+ + phosphate (EC 1.2.1.38; N-ACETYLGLUTPREDUCT-RXN)
   enzyme: N-acetyl-gamma-glutamyl-phosphate reductase, encoded by AT2G19940
5. L-glutamate + N-acetyl-L-glutamate 5-semialdehyde <=> N-acetyl-L-ornithine + 2-oxoglutarate (EC 2.6.1.11; ACETYLORNTRANSAM-RXN)
   enzyme: acetylornithine transaminase, encoded by AT1G80600
6. N-acetyl-L-ornithine + H2O => L-ornithine + acetate (EC 3.5.1.16; ACETYLORNDEACET-RXN)
   enzyme: acetylornithine deacetylase, encoded by AT4G17830
7. L-ornithine + carbamoyl phosphate <=> H+ + L-citrulline + phosphate (EC 2.1.3.3; ORNCARBAMTRANSFER-RXN)
   enzyme: ornithine carbamoyltransferase, gene not recorded; located in mitochondrion
   enzyme: ornithine carbamoyltransferase, encoded by OTC (AT1G75330); evidence: PMID 10561504. Note: The cDNA encoding for ornithine carbamoyltransferase (OTC) has been identified from a T-DNA-tagged mutant. This mutant is sensitive to ornithine which accumulates due to a partial loss of function of the mutant allele of the OTC gene. The OTC gene overlaps with another, unrelated gene (AUL1), one of the rare cases of gene convergence observed in Arabidopsis thaliana [PMID 10561504].
   follows step 1
8. L-aspartate + L-citrulline + ATP => H+ + L-arginino-succinate + pyrophosphate + AMP (EC 6.3.4.5; ARGSUCCINSYN-RXN)
   enzyme: argininosuccinate synthase, encoded by AT4G24830
9. L-arginino-succinate <=> L-arginine + fumarate (EC 4.3.2.1; ARGSUCCINLYA-RXN)
   enzyme: argininosuccinate lyase, encoded by AT5G10920
   enzyme: argininosuccinate lyase, gene not recorded; inhibited by L-arginino-succinate; evidence: PMID 17651442. Note: The enzymatic activity reversibly converting argininosuccinate to arginine and fumarate, i.e. argininosuccinate lyase (EC 4.3.2.1) has been identified and partially purified from leaves of Arabidopsis thaliana. It has been established that the enzyme is dependent on fumarate and that the forward reaction is favored forming arginine and fumarate [PMID 17651442].

Genes (15): AT2G37500, AT5G67430, AT1G60000, NAGS2, NAGS1, AT2G22905, NAGK, AT2G19940, WIN1, AT4G17830, OTC, AT4G24830, AT5G10920, CARB, CARA

Identifier: ARGSYN-PWY
Pathway class: L-arginine Biosynthesis
Sub-pathways: L-ornithine biosynthesis I
Linked pathways: L-aspartate -> L-aspartate biosynthesis; L-glutamate -> L-glutamate Biosynthesis
